EC 2.7.3.4: taurocyamine kinase (BRENDA) (part 2 of 2)
Reaction: ATP + Taurocyamine = ADP + N-phosphotaurocyamine

Saijuntha, W.; Tantrawatpan, C.; Jarilla, B.R.; Agatsuma, T.; Andrews, R.H.; Petney, T.N. Intron sequence of the taurocyamine kinase gene as a marker to investigate genetic variation of Paragonimus species in Japan and the origins of triploidy in P. westermani (2016), Trans. R. Soc. Trop. Med. Hyg., 110, 67-73 .
Organisms: Paragonimus iloktsuenensis, Paragonimus ohirai, Paragonimus skrjabini miyazakii, Paragonimus westermani
Natural substrates and products: ATP + taurocyamine -> ADP + N-phosphotaurocyamine [Paragonimus westermani, Paragonimus skrjabini miyazakii, Paragonimus ohirai, Paragonimus iloktsuenensis]
Cloning: expressed in Escherichia coli JM109 cells [Paragonimus westermani, Paragonimus skrjabini miyazakii, Paragonimus ohirai, Paragonimus iloktsuenensis]